Level of organisation: Organ
Organ: liver
Upstream events: Increase, Oxidative Stress; Hepatocytotoxicity; Induction, persistent proliferation/sustained proliferation; Increase, Cell Proliferation; Apoptosis
Taxa (evidence): rodents (high)
Life stages: All life stages (high)
Sex: Mixed (high)

Name: Liver Cancer
Key event 1395, AOP-Wiki

Part of:
- Cyp2E1 Activation Leading to Liver Cancer (AOP 220, as adverse outcome)
- Co-exposure to microplastics and cadmium leading to progression from NAFLD to liver tumorigenesis (AOP 638, as adverse outcome)

How it works:
Liver cancer is among the most common forms of cancer and the second leading cause of cancer death. It is more prevalent in males than females; however, prevalence has been increasing in both genders over the last two decades (Ellison, L.F., Wilkins, K. 2012). Hepatocellular carcinoma (HCC) is a primary cancer of the hepatocytes that is typically a progression from the benign hepatocellular adenoma (HCA). The most common risk factor for developing hepatocellular carcinoma is chronic liver injury and inflammation (caused by persistent infection, fatty liver disease, or chemical exposure). This disease is almost always lethal in the absence of extreme intervention measures (e.g., surgery, liver transplant).

How it is measured or detected:
- In animal models, the presence of HCA and HCC are measured histologically following the standard two-year rodent bioassay, which is conducted according to OECD Test Guideline 451 (OECD 2009).
- In humans, liver cancer is detected by abdominal CT scan followed by biopsy and pathological examination. Symptoms of liver cancer include: jaundice, abdominal pain, nausea, and liver dysfunction. Liver cancer is more common in patients with risk factors that include: viral hepatitis, non-viral hepatitis, chronic alcoholism, obesity leading to steatohepatitis, cirrhosis, and liver fluke infection (Bonder and Afdhal 2012, Paradis 2013, Venkatesh, et al. 2014).

Taxonomic applicability:
Hepatocellular carcinoma occurs in many vertebrate species including birds, fish, and mammals such as humans.

References:
Bonder, A., Afdhal, N., 2012. Evaluation of liver lesions. Clin. Liver Dis. 16, 271-283.
Ellison, L.F., Wilkins, K., 2012. Canadian Trends in Cancer Prevalence. Health Reports 23.
OECD, 2009. OECD Guideline for the Testing of Chemicals: Carcinogenicity Studies (Test Guideline 451).
Paradis, V., 2013. Histopathology of hepatocellular carcinoma. Recent Results Cancer Res. 190, 21-32.
Venkatesh, S.K., Chandan, V., Roberts, L.R., 2014. Liver masses: a clinical, radiologic, and pathologic perspective. Clin. Gastroenterol. Hepatol. 12, 1414-1429.